DDX39A: innate immunity interactions
Curated in InnateDB. Organism: Homo sapiens.

- ADRB2 interacts with DDX39A (physical association). coimmunoprecipitation, epithelial cell, embryonic kidney cell line, PMID 23798571
- EED interacts with DDX39A (physical association). anti bait coimmunoprecipitation, epithelial cell, prostate gland, PMID 24457600; affinity chromatography technology, PMID 24457600